MNXR161089: Phospholipid: diacylglycerol acyltransferase (20:5(5Z,8Z,11Z,14Z,17Z)/20:5(5Z,8Z,11Z,14Z,17Z)/20:4(5Z,8Z,11Z,14Z))

Reaction: 1,2-Diacyl-sn-glycerol(20:5(5Z,8Z,11Z,14Z,17Z)/20:5(5Z,8Z,11Z,14Z,17Z)) (MNXM1091561) + Phosphatidylcholine(18:1(9Z)/20:4(5Z,8Z,11Z,14Z)) (MNXM1093772) = 1-18:1(9Z)-2-lysophosphatidylcholine (MNXM1091652) + Triacylglycerol (20:5(5Z,8Z,11Z,14Z,17Z)/20:5(5Z,8Z,11Z,14Z,17Z)/20:4(5Z,8Z,11Z,14Z)) (MNXM1094231)
Not balanced or not checked.
Compounds:
- 1,2-Diacyl-sn-glycerol(20:5(5Z,8Z,11Z,14Z,17Z)/20:5(5Z,8Z,11Z,14Z,17Z)) (MNXM1091561; biggM:12dgr205n3)
- Phosphatidylcholine(18:1(9Z)/20:4(5Z,8Z,11Z,14Z)) (MNXM1093772; biggM:pc1819Z204n6)
- 1-18:1(9Z)-2-lysophosphatidylcholine (MNXM1091652; biggM:1agpc181)
- Triacylglycerol (20:5(5Z,8Z,11Z,14Z,17Z)/20:5(5Z,8Z,11Z,14Z,17Z)/20:4(5Z,8Z,11Z,14Z)) (MNXM1094231; biggM:tag205n3205n3204n6)

The same reaction in each source database:
- BiGG PLDAGAT_EPA_EPA_ARA_PC_6_c (Phospholipid: diacylglycerol acyltransferase (20:5(5Z,8Z,11Z,14Z,17Z)/20:5(5Z,8Z,11Z,14Z,17Z)/20:4(5Z,8Z,11Z,14Z))): 1-18:1(9Z)-2-lysophosphatidylcholine + Triacylglycerol (20:5(5Z,8Z,11Z,14Z,17Z)/20:5(5Z,8Z,11Z,14Z,17Z)/20:4(5Z,8Z,11Z,14Z)) = 1,2-Diacyl-sn-glycerol(20:5(5Z,8Z,11Z,14Z,17Z)/20:5(5Z,8Z,11Z,14Z,17Z)) + Phosphatidylcholine(18:1(9Z)/20:4(5Z,8Z,11Z,14Z))
